Ursodeoxycholic Acid (part 1 of 2)
Rattus norvegicus, Comparative Toxicogenomics Database, MeSH D014580

Ursodeoxycholic Acid results in decreased expression of mRNA:
- Aadat, Actn1, Apaf1, Aqp8, Arg1, Capn2, Ccn2, Ccnd1, Cdh1, Cdh17, Cited2, Cryab, Cyp2b3, Cyp2c12, Cyp2c7, Dmgdh, Dnase2b, Uox, Dpp4, Eci1, Egln3, Fads1, Fads3, Fasn, Gamt, Gckr, Gpnmb, Grb14, Gsta5, Gstm3, Haao, Hdhd2, Hmgcs2, Hpn, Hrg, Hsd17b6, Igfals, Krt18, Lgals5, Lox, Magi3, Maob, Mgll, Msn, Myh9, Oplah, Otc, Perp, Pklr, Prnp, S100a6, Slc22a8, Slc26a1, Slc28a2, Slc2a2, Slco1b2, Sptbn1, Sult1a1, Sult1b1, Tagln, Tgfbi, Tgm2, Thrsp, Tmem176b, Ubd (PMID 15885361)
- Col3a1, Tgfb1 (PMID 18479249)
- Crebbp, Smad3 (PMID 19493473)
- Il1b (PMID 21274875)

Ursodeoxycholic Acid results in increased expression of mRNA:
- Abcb1a, Akr1b15, Arl1, Bet1, Cd14, Cebpd, Cxcl10, Cyp26a1, Ddit3, Dnajc3, Hbp1, Igfbp1, Irs2, Klf15, Lman1, Mdm2, Nucb2, Nupr1, Ptma, Rab6a, Rnf138, Rnf181, Serp1, Soat1, Stmn1, Trib3, Wif1 (PMID 15885361)
- Abcc1, Abcc3, Cyp27a1, Cyp7a1, Cyp8b1, Nr0b2, Slc10a1, Slc10a2 (PMID 16764892)
- Cyp3a2, Cyp3a23-3a1 (PMID 19255942)
- Hgf, Met (PMID 11983124)
- Nr3c1, Nr3c2 (PMID 15222754)
- Abcb11 (PMID 27743861)
- Abcc2 (PMID 19067394)
- Blvra (PMID 18706437)
- Mir21 (PMID 20689055)
- Mt2 (PMID 10491327)
- Smad7 (PMID 19493473)

Ursodeoxycholic Acid results in decreased expression of protein:
- Nos2, Tbxa2r, Tbxas1 (PMID 18479249)
- Bax, Bcl2 (PMID 15970352)
- Smad3, Tgfb1 (PMID 19493473)
- Apaf1 (PMID 15885361)
- Ccnd1 (PMID 17431217)
- E2f1 (PMID 15222754)

Ursodeoxycholic Acid results in increased expression of protein:
- Abcb11 (PMID 27743861)
- Abcc2 (PMID 19067394)
- Blvra (PMID 18706437)
- Smad7 (PMID 19493473)

Ursodeoxycholic Acid results in increased localization of protein:
- Nr3c1, Nr3c2 (PMID 15222754)
- Nfe2l2 (PMID 19073151)

Ursodeoxycholic Acid affects the expression of mRNA:
- Abcc2, Prl3b1 (PMID 12606635)

Ursodeoxycholic Acid results in increased activity of protein:
- Abcc2 (PMID 15843489)
- Nr3c1 (PMID 15674094)

Ursodeoxycholic Acid results in decreased activity of protein:
- Casp3 (PMID 15970352)
- Hmgcr (PMID 6832710)

Ursodeoxycholic Acid affects the expression of protein:
- Abcc2 (PMID 12606635)

Ursodeoxycholic Acid results in increased expression of:
- Nos2 (PMID 20683964)

Ursodeoxycholic Acid analog results in increased activity of:
- Sct (PMID 22194894)

Ursodeoxycholic Acid affects the localization of protein:
- Tp53 (PMID 17881359)

Interactions in context:
- N-(2-(4-bromocinnamylamino)ethyl)-5-isoquinolinesulfonamide inhibits the reaction [Ursodeoxycholic Acid inhibits the reaction [Ethinyl Estradiol results in decreased expression of ABCB11 mRNA]] (PMID 27743861)
- Ursodeoxycholic Acid inhibits the reaction [1-Naphthylisothiocyanate results in decreased expression of ABCB11 mRNA] (PMID 32198087)
- Ursodeoxycholic Acid inhibits the reaction [1-Naphthylisothiocyanate results in decreased expression of ABCB11 protein] (PMID 25418378, 32198087)
- Ursodeoxycholic Acid inhibits the reaction [Ethinyl Estradiol results in decreased expression of ABCB11 mRNA] (PMID 27743861)
- Ursodeoxycholic Acid inhibits the reaction [Ethinyl Estradiol results in decreased expression of ABCB11 protein] (PMID 12187295)
- ABCC2 affects the reaction [Ursodeoxycholic Acid results in increased secretion of Nitric Oxide] (PMID 20683964)
- N-(2-(4-bromocinnamylamino)ethyl)-5-isoquinolinesulfonamide inhibits the reaction [Ursodeoxycholic Acid inhibits the reaction [Ethinyl Estradiol results in decreased expression of ABCC2 mRNA]] (PMID 27743861)
- Ursodeoxycholic Acid inhibits the reaction [1-Naphthylisothiocyanate results in decreased expression of ABCC2 mRNA] (PMID 25418378, 32198087)
- Ursodeoxycholic Acid inhibits the reaction [1-Naphthylisothiocyanate results in decreased expression of ABCC2 protein] (PMID 32198087)
- Ursodeoxycholic Acid inhibits the reaction [Ethinyl Estradiol results in decreased activity of ABCC2 protein] (PMID 15843489)
- Ursodeoxycholic Acid inhibits the reaction [Ethinyl Estradiol results in decreased expression of ABCC2 mRNA] (PMID 27743861)
- Ursodeoxycholic Acid promotes the reaction [ABCC2 protein results in increased export of S-(2,4-dinitrophenyl)glutathione] (PMID 19067394)
- Ursodeoxycholic Acid inhibits the reaction [1-Naphthylisothiocyanate results in increased expression of ABCC3 protein] (PMID 25418378)
- Ursodeoxycholic Acid promotes the reaction [NFE2L2 protein binds to ABCC3 promoter] (PMID 18687751)
- Ursodeoxycholic Acid promotes the reaction [NFE2L2 protein binds to ABCC4 promoter] (PMID 18687751)
- Ursodeoxycholic Acid inhibits the reaction [Thioacetamide results in increased expression of ACTA2 protein] (PMID 34155936)
- Ursodeoxycholic Acid inhibits the reaction [Thioacetamide results in decreased expression of ALB protein] (PMID 34155936)
- Ursodeoxycholic Acid inhibits the reaction [Deoxycholic Acid results in increased expression of BAX mRNA] (PMID 20137712)
- Ursodeoxycholic Acid inhibits the reaction [Deoxycholic Acid results in increased expression of BAX protein] (PMID 10510466, 20137712, 9562975)
- Ursodeoxycholic Acid inhibits the reaction [E2F1 protein results in increased expression of BAX protein] (PMID 14514686)
- Ursodeoxycholic Acid inhibits the reaction [Okadaic Acid results in increased expression of BAX protein] (PMID 10510466)
- Ursodeoxycholic Acid inhibits the reaction [Rotenone results in increased expression of BAX mRNA] (PMID 25502462)
- Ursodeoxycholic Acid inhibits the reaction [TGFB1 protein results in increased expression of BAX mRNA] (PMID 14514686)
- Ursodeoxycholic Acid inhibits the reaction [TGFB1 protein results in increased expression of BAX protein] (PMID 10510466, 14514686)
- Ursodeoxycholic Acid inhibits the reaction [TP53 protein results in increased expression of and results in increased localization of BAX protein] (PMID 17881359)
- Ursodeoxycholic Acid inhibits the reaction [TP53 protein results in increased expression of BAX mRNA] (PMID 17881359)
- Ursodeoxycholic Acid inhibits the reaction [TP53 protein results in increased expression of BAX protein] (PMID 14514686, 17881359)
- Ursodeoxycholic Acid inhibits the reaction [Rotenone results in decreased expression of BCL2 mRNA] (PMID 25502462)
- Ursodeoxycholic Acid inhibits the reaction [TGFB1 protein results in decreased expression of BCL2 mRNA] (PMID 14514686)
- Ursodeoxycholic Acid inhibits the reaction [TGFB1 protein results in decreased expression of BCL2 protein] (PMID 14514686)
- Ursodeoxycholic Acid inhibits the reaction [Deoxycholic Acid results in increased activity of CASP3 protein] (PMID 20137712)
- Ursodeoxycholic Acid inhibits the reaction [Rotenone results in increased expression of CASP3 protein] (PMID 25502462)
- Ursodeoxycholic Acid inhibits the reaction [TGFB1 protein results in increased activity of CASP3 protein] (PMID 14514686, 15222754)
- Ursodeoxycholic Acid inhibits the reaction [Thioacetamide results in increased expression of CASP3 protein] (PMID 34155936)
- Ursodeoxycholic Acid inhibits the reaction [Rotenone results in increased expression of CASP8 protein] (PMID 25502462)
- Ursodeoxycholic Acid inhibits the reaction [Rotenone results in increased expression of CASP9 mRNA] (PMID 25502462)
- Ursodeoxycholic Acid inhibits the reaction [Rotenone results in increased expression of CASP9 protein] (PMID 25502462)
- Ursodeoxycholic Acid inhibits the reaction [Azoxymethane results in increased expression of CCND1 protein] (PMID 12496057)
- Ursodeoxycholic Acid inhibits the reaction [Deoxycholic Acid results in increased expression of CCND1 protein] (PMID 17431217)
- Ursodeoxycholic Acid inhibits the reaction [Azoxymethane results in increased expression of CDH1 protein] (PMID 12496057)
- Ursodeoxycholic Acid inhibits the reaction [Deoxycholic Acid results in decreased expression of and results in decreased activity of CYP2B1 protein] (PMID 10453939)
- Ursodeoxycholic Acid inhibits the reaction [1-Naphthylisothiocyanate results in increased expression of CYP2B10 mRNA] (PMID 32198087)
- Ursodeoxycholic Acid inhibits the reaction [1-Naphthylisothiocyanate results in increased expression of CYP2B10 protein] (PMID 32198087)
- Ursodeoxycholic Acid inhibits the reaction [Deoxycholic Acid results in decreased expression of CYP2C11 protein] (PMID 10453939)
- Ursodeoxycholic Acid inhibits the reaction [Deoxycholic Acid results in decreased expression of CYP2C6 protein] (PMID 10453939)
- Ursodeoxycholic Acid inhibits the reaction [Deoxycholic Acid results in decreased expression of and results in decreased activity of CYP2E1 protein] (PMID 10453939)
- [CYP3A23-3A1 gene mutant form co-treated with CYP3A2 gene mutant form] results in increased abundance of Ursodeoxycholic Acid (PMID 34461081)
- Ursodeoxycholic Acid inhibits the reaction [Deoxycholic Acid results in decreased expression of and results in decreased activity of CYP3A2 protein] (PMID 10453939)
- Ursodeoxycholic Acid inhibits the reaction [Deoxycholic Acid results in decreased expression of CYP3A2 mRNA] (PMID 10453939)
- Ursodeoxycholic Acid inhibits the reaction [1-Naphthylisothiocyanate results in increased expression of CYP3A4 mRNA] (PMID 32198087)
- Ursodeoxycholic Acid inhibits the reaction [1-Naphthylisothiocyanate results in increased expression of CYP3A4 protein] (PMID 32198087)
- Ursodeoxycholic Acid inhibits the reaction [Deoxycholic Acid results in decreased expression of CYP4A1 protein] (PMID 10453939)
- [Tretinoin co-treated with Ursodeoxycholic Acid] results in decreased expression of CYP7A1 mRNA (PMID 21274875)
- Ursodeoxycholic Acid inhibits the reaction [Ethinyl Estradiol results in decreased expression of CYP7A1 mRNA] (PMID 16487557)
- [Ethinyl Estradiol co-treated with Ursodeoxycholic Acid] results in increased expression of CYP8B mRNA (PMID 16487557)
- NR3C1 mutant form inhibits the reaction [Ursodeoxycholic Acid inhibits the reaction [TGFB1 protein results in increased expression of E2F1 protein]] (PMID 15222754)
- NR3C1 mutant form inhibits the reaction [Ursodeoxycholic Acid results in decreased expression of E2F1 protein] (PMID 15222754)
- NR3C2 mutant form inhibits the reaction [Ursodeoxycholic Acid inhibits the reaction [TGFB1 protein results in increased expression of E2F1 protein]] (PMID 15222754)
- NR3C2 mutant form inhibits the reaction [Ursodeoxycholic Acid results in decreased expression of E2F1 protein] (PMID 15222754)
- Ursodeoxycholic Acid inhibits the reaction [E2F1 protein results in increased expression of TP53 protein] (PMID 14514686)
- Ursodeoxycholic Acid inhibits the reaction [TGFB1 protein results in increased expression of E2F1 mRNA] (PMID 14514686)
- Ursodeoxycholic Acid inhibits the reaction [TGFB1 protein results in increased expression of E2F1 protein] (PMID 15222754)
- Ursodeoxycholic Acid inhibits the reaction [1-Naphthylisothiocyanate results in increased expression of EGR1 mRNA] (PMID 18590720)
- Ursodeoxycholic Acid inhibits the reaction [Thioacetamide results in increased expression of ENPP2 protein] (PMID 34155936)
- Ursodeoxycholic Acid inhibits the reaction [[Carbon Tetrachloride co-treated with Buthionine Sulfoximine] results in increased activity of GPT protein] (PMID 15950962)
- Ursodeoxycholic Acid inhibits the reaction [Ethinyl Estradiol results in increased activity of GPT protein] (PMID 27743861)
- Ursodeoxycholic Acid inhibits the reaction [Thioacetamide results in increased activity of GPT protein] (PMID 34155936)
- Ursodeoxycholic Acid inhibits the reaction [Azoxymethane results in increased activity of HRAS protein] (PMID 12839936)
- Ursodeoxycholic Acid inhibits the reaction [1-Naphthylisothiocyanate results in increased expression of IFNG protein] (PMID 32198087)
- Ursodeoxycholic Acid inhibits the reaction [[Lipopolysaccharides co-treated with IFNG protein] results in increased abundance of Nitric Oxide] (PMID 12620498)
- Ursodeoxycholic Acid inhibits the reaction [[Lipopolysaccharides co-treated with IFNG protein] results in increased expression of NOS2 mRNA] (PMID 12620498)
- Ursodeoxycholic Acid inhibits the reaction [[Lipopolysaccharides co-treated with IFNG protein] results in increased expression of NOS2 protein] (PMID 12620498)
- Ursodeoxycholic Acid inhibits the reaction [Rotenone results in increased expression of IL10 protein] (PMID 25502462)
- Tretinoin inhibits the reaction [Ursodeoxycholic Acid results in decreased expression of IL1B mRNA] (PMID 21274875)
- Ursodeoxycholic Acid inhibits the reaction [1-Naphthylisothiocyanate results in increased expression of IL1B protein] (PMID 32198087)
- Ursodeoxycholic Acid inhibits the reaction [Rotenone results in increased expression of IL1B protein] (PMID 25502462)
- Ursodeoxycholic Acid inhibits the reaction [Thioacetamide results in increased expression of IL1B protein] (PMID 34155936)
- Ursodeoxycholic Acid inhibits the reaction [Tretinoin results in decreased expression of IL1B mRNA] (PMID 21274875)
- Ursodeoxycholic Acid inhibits the reaction [1-Naphthylisothiocyanate results in increased expression of IL6 protein] (PMID 18590720)
- Ursodeoxycholic Acid inhibits the reaction [Azoxymethane results in increased mutagenesis of KRAS gene] (PMID 12839936)
- Ursodeoxycholic Acid inhibits the reaction [Tretinoin results in decreased expression of KRT19 mRNA] (PMID 21274875)
- MDM2 mutant form inhibits the reaction [Ursodeoxycholic Acid affects the localization of TP53 protein] (PMID 17881359)
- NR3C1 mutant form inhibits the reaction [Ursodeoxycholic Acid inhibits the reaction [TGFB1 protein results in decreased expression of MDM2 protein]] (PMID 15222754)
- NR3C2 mutant form inhibits the reaction [Ursodeoxycholic Acid inhibits the reaction [TGFB1 protein results in decreased expression of MDM2 protein]] (PMID 15222754)
- Ursodeoxycholic Acid inhibits the reaction [TGFB1 protein results in decreased expression of MDM2 protein] (PMID 14514686, 15222754)
- Ursodeoxycholic Acid promotes the reaction [TP53 protein binds to MDM2 protein] (PMID 17881359)
- [Ursodeoxycholic Acid promotes the reaction [TP53 protein binds to MDM2 protein]] which results in increased degradation of TP53 protein (PMID 17881359)
- Ursodeoxycholic Acid inhibits the reaction [Tretinoin results in decreased expression of MMP2 mRNA] (PMID 21274875)
- Ursodeoxycholic Acid inhibits the reaction [Thioacetamide results in increased expression of MMP3 protein] (PMID 34155936)
- Ursodeoxycholic Acid inhibits the reaction [Thioacetamide results in increased expression of MMP9 protein] (PMID 34155936)
- Ursodeoxycholic Acid inhibits the reaction [Thioacetamide results in decreased expression of NFE2L2 protein] (PMID 34155936)
- Ursodeoxycholic Acid promotes the reaction [NFE2L2 protein binds to NQO1 promoter] (PMID 18687751)
- Ursodeoxycholic Acid results in increased activity of and results in increased localization of NFE2L2 protein (PMID 18687751)
- Ursodeoxycholic Acid inhibits the reaction [Rotenone results in increased expression of NFKB1 mRNA] (PMID 25502462)
- Ursodeoxycholic Acid inhibits the reaction [1-Naphthylisothiocyanate results in decreased expression of NOS2 protein] (PMID 18590720)
- Ursodeoxycholic Acid inhibits the reaction [Azoxymethane results in increased expression of NOS2 protein] (PMID 12496057)
- Ursodeoxycholic Acid inhibits the reaction [Thioacetamide results in increased expression of NOS2 protein] (PMID 34155936)
- N-(2-(4-bromocinnamylamino)ethyl)-5-isoquinolinesulfonamide inhibits the reaction [Ursodeoxycholic Acid inhibits the reaction [Ethinyl Estradiol results in decreased expression of NR1H4 mRNA]] (PMID 27743861)
- Ursodeoxycholic Acid inhibits the reaction [1-Naphthylisothiocyanate results in decreased expression of NR1H4 mRNA] (PMID 32198087)
- Ursodeoxycholic Acid inhibits the reaction [1-Naphthylisothiocyanate results in decreased expression of NR1H4 protein] (PMID 32198087)
- Ursodeoxycholic Acid inhibits the reaction [Ethinyl Estradiol results in decreased expression of NR1H4 mRNA] (PMID 27743861)
- Ursodeoxycholic Acid inhibits the reaction [Ethinyl Estradiol results in decreased expression of NR1H4 protein] (PMID 27743861)
- Ursodeoxycholic Acid inhibits the reaction [Tretinoin results in increased expression of NR1H4 mRNA] (PMID 21274875)
- NR3C1 mutant form inhibits the reaction [Ursodeoxycholic Acid inhibits the reaction [TGFB1 protein results in increased expression of TP53 protein]] (PMID 15222754)
- [Ursodeoxycholic Acid co-treated with TGFB1 protein] results in increased localization of NR3C1 protein (PMID 15222754)
- Ursodeoxycholic Acid inhibits the reaction [TGFB1 protein results in decreased expression of NR3C1 mRNA] (PMID 15222754)
- Ursodeoxycholic Acid inhibits the reaction [TGFB1 protein results in decreased expression of NR3C1 protein] (PMID 15222754)
- Ursodeoxycholic Acid results in increased expression of and results in increased localization of NR3C1 protein (PMID 16175607)
- NR3C2 mutant form inhibits the reaction [Ursodeoxycholic Acid inhibits the reaction [TGFB1 protein results in increased expression of TP53 protein]] (PMID 15222754)
- [Ursodeoxycholic Acid co-treated with TGFB1 protein] results in increased localization of NR3C2 protein (PMID 15222754)
- Ursodeoxycholic Acid inhibits the reaction [TGFB1 protein results in decreased expression of NR3C2 mRNA] (PMID 15222754)
- Ursodeoxycholic Acid inhibits the reaction [TGFB1 protein results in decreased expression of NR3C2 protein] (PMID 15222754)
- Ursodeoxycholic Acid inhibits the reaction [[Ethinyl Estradiol co-treated with Progesterone] results in increased expression of PGR protein] (PMID 14728856)
- Ursodeoxycholic Acid inhibits the reaction [Azoxymethane results in increased activity of PLA2G2A protein] (PMID 10025872)
- Ursodeoxycholic Acid inhibits the reaction [Azoxymethane results in increased expression of PLA2G2A mRNA] (PMID 10025872)
- Ursodeoxycholic Acid inhibits the reaction [Azoxymethane results in increased expression of PLA2G2A protein] (PMID 10025872)
- Ursodeoxycholic Acid inhibits the reaction [Azoxymethane results in increased expression of PTGS2 mRNA] (PMID 12839936)
